2-ethylhexanoic acid
Bombyx mori, Comparative Toxicogenomics Database, MeSH C040668

Effects on cell and tissue processes:
- 2-ethylhexanoic acid results in increased response to odorant, in Arthropod Antennae (PMID 10667991)
